GOLGB1: pathway-derived functional interactions
Reactome functional interaction network. Organism: Homo sapiens.

GOLGB1 acts on [catalysis] HRAS, KRAS, NRAS.
GOLGB1 is functionally linked, without direction, to [same complex, shared input] ACBD3, ANK1, ANK2, ANK3, ARCN1, BET1, BET1L, CD55, CD59, COG1, COG2, COG3, COG4, COG5, COG6, COG7, COG8, COPA, COPB1, COPB2, COPE, COPG1, COPG2, COPZ1, COPZ2, FOLR1, GAB2, GOLGA2, GORASP1, GOSR1, GOSR2, GRB2, INS, KDELR1, PIK3CA, PIK3R1, RAB1B, SOS1, SPTA1, SPTAN1, SPTB, SPTBN1, SPTBN2, SPTBN4, SPTBN5, STX5, TMED10, TMED2, TMED3, TMED7, TMED9, TMEM115, USO1, YKT6.
GOLGB1 is functionally linked, without direction, to [same complex] STAT5A, STAT5B.
GOLGB1 is functionally linked, without direction, to [shared input] ACTR10, ACTR1A, CAPZA1, CAPZA2, CAPZA3, CAPZB, DCTN1, DCTN2, DCTN3, DCTN4, DCTN5, DCTN6, DYNC1H1, DYNC1I1, DYNC1I2, DYNC1LI1, DYNC1LI2, DYNLL1, DYNLL2.